Curated chemical-gene interactions, Comparative Toxicogenomics Database
Organism: Cricetulus griseus

The compound results in increased mutagenesis of gene:
- HPRT1 (PMID 15750348)

Compound: 1-nitropyrene-4,5-oxide (MeSH C057066)
